IL12-mediated signaling events
Source: NCI Pathway Interaction Database, through Pathway Commons. Organism: Homo sapiens.
The pairs below are inferred automatically from reactions and complexes. Any citations are for those, not for the pair itself.

Relations between its molecules:
- GTP affects MAPK14 [PMID 7592586, 7693711, 7839144, 7914033, 7997261, 8622669 and 35 more].
- sphingosine 1-phosphate affects MAPK14 [PMID 7592586, 7693711, 7839144, 7914033, 7997261, 8622669 and 17 more].
- Each of IL12A, IL12RB2 changes the state of NFKB2, RELB [PMID 9768751]; STAT1 [PMID 9454765, 10201984, 12023369, 12734330, 14657353, 24058793]; STAT4 [PMID 7638186, 7722452, 9890938, 11894097, 12023369, 12874225 and 6 more]; STAT6 [PMID 9531298].
- Each of IL12B, IL12RB1 changes the state of NFKB2, RELB [PMID 9768751]; STAT3 [PMID 7722452, 8782827, 9038232, 10201984, 11114383, 12023369 and 5 more]; STAT4 [PMID 7638186, 7722452, 9890938, 11114383, 11894097, 12023369 and 5 more]; STAT6 [PMID 9531298].
- Each of IL18, IL18R1, IL18RAP, STAT4 changes the state of NFKB1, RELA [PMID 7543780, 9768751, 11120802].
- IL1B changes the state of IL12A, IL12B [PMID 1515551, 7528775, 7582491, 7594594, 8943050, 9038232 and 32 more]; IL12RB1 [PMID 7528775, 7594594, 8943050, 9038232, 9454765, 10198225 and 1 more].
- IL2RB changes the state of STAT3 [PMID 7528668, 7544001, 7568001, 7719937, 7719938, 8782827 and 11 more].
- IL2RG changes the state of STAT3 [PMID 7528668, 7544001, 7568001, 7574495, 7719937, 7719938 and 14 more].
- IL4 changes the state of IL12A, IL12B, IL12RB1 [PMID 7528775, 7594594, 8943050, 9038232, 9454765, 10198225 and 1 more].
- JAK2 changes the state of LCK [PMID 1374684, 1381348, 2466336, 2833705, 7543144, 7553885 and 119 more]; NFKB2, RELB [PMID 9768751]; STAT1 [PMID 1281555, 7510216, 7512451, 7514165, 7521688, 7537214 and 187 more]; STAT3 [PMID 7510216, 7512451, 7521688, 7574495, 7722452, 8140422 and 466 more]; STAT4 [PMID 7638186, 7722452, 9153303, 9890938, 10415122, 11114383 and 16 more]; STAT5A [PMID 7521688, 7537213, 7608147, 7720707, 7744007, 8197455 and 182 more]; STAT6 [PMID 7544011, 7574495, 7760829, 8085155, 8602264, 8609418 and 9 more].
- MAP2K3 changes the state of MAPK14 [PMID 7535770, 7592586, 7693711, 7839144, 7914033, 7997261 and 397 more].
- MAP2K6 changes the state of MAPK14 [PMID 7535770, 7592586, 7693711, 7839144, 7914033, 7997261 and 403 more].
- MAPK14 changes the state of STAT3 [PMID 7543024, 8782827, 9153303, 9305919, 10201984, 10521505 and 189 more].
- NOS2 changes the state of IL12A, IL12B [PMID 7528775, 7594594, 8943050, 9038232, 9454765, 10198225 and 3 more]; IL12RB1 [PMID 7528775, 7594594, 8943050, 9038232, 9454765, 10198225 and 1 more].
- TYK2 changes the state of NFKB2, RELB [PMID 9768751]; STAT1 [PMID 7510216, 7512451, 7521688, 8140422, 8197134, 8232552 and 170 more]; STAT3 [PMID 7510216, 7512451, 7521688, 7722452, 8140422, 8626374 and 50 more]; STAT4 [PMID 7638186, 7722452, 9153303, 9890938, 10415122, 11114383 and 14 more]; STAT5A [PMID 7521688, 8977235, 9153303, 9226159, 9454765, 9864153 and 8 more]; STAT6 [PMID 9153303, 9531298, 12039028, 12704343, 16540365, 18502398 and 1 more].
- Each of GADD45B, GADD45G controls phosphorylation of MAP2K3 [PMID 7592586, 11175814, 11238375, 11304531, 11309380, 12213961 and 4 more]; MAP2K6 [PMID 7592586, 8663074, 8974401, 9362518, 9564042, 9639556 and 23 more].
- Each of HLX, IL18, IL18R1, IL18RAP controls phosphorylation of STAT4 [PMID 17110450].
- Each of IL12A, IL12RB2 controls phosphorylation of LCK [PMID 7553885, 12036857]; STAT1 [PMID 9454765, 10201984, 12023369, 12734330, 14657353]; STAT3 [PMID 7722452, 8782827, 9038232, 10201984, 12023369, 14657353 and 2 more]; STAT4 [PMID 7638186, 7722452, 9890938, 11894097, 12023369, 12874225 and 2 more]; STAT5A [PMID 9454765, 12023369, 14657353, 18653779].
- Each of IL12B, IL12RB1 controls phosphorylation of LCK [PMID 7553885, 12036857]; STAT1 [PMID 9454765, 10201984, 12023369, 12734330, 14657353]; STAT3 [PMID 7722452, 8782827, 9038232, 10201984, 11114383, 12023369 and 3 more]; STAT4 [PMID 7638186, 7722452, 9890938, 11114383, 11894097, 12023369 and 3 more]; STAT5A [PMID 9454765, 12023369, 14657353, 18653779].
- Each of IL1B, NOS2 controls phosphorylation of IL12RB2, JAK2, TYK2 [PMID 7528775, 7594594, 8943050, 9038232, 9454765, 10198225 and 1 more].
- Each of IL2, IL2RA, IL2RB controls phosphorylation of STAT1 [PMID 7544001, 7719937, 10201984, 10602027]; STAT3 [PMID 7528668, 7544001, 7568001, 7719937, 7719938, 8782827 and 8 more].
- IL2RG controls phosphorylation of MAPK14 [PMID 7592586, 7693711, 7839144, 7914033, 7997261, 8622669 and 34 more]; STAT1 [PMID 7544001, 7719937, 10201984, 10602027]; STAT3 [PMID 7528668, 7544001, 7568001, 7719937, 7719938, 8782827 and 8 more].
- IL4 controls phosphorylation of IL12RB2, JAK2, TYK2 [PMID 7528775, 7594594, 8943050, 9038232, 9454765, 10198225 and 1 more]; MAPK14 [PMID 7592586, 7693711, 7839144, 7914033, 7997261, 8622669 and 17 more].
- JAK2 controls phosphorylation of LCK [PMID 7553885, 12036857]; STAT1 [PMID 1281555, 7514165, 7537214, 7690989, 8156998, 8164674 and 158 more]; STAT3 [PMID 7722452, 8626374, 8631962, 8782827, 9038232, 9153303 and 435 more]; STAT4 [PMID 7638186, 7722452, 9153303, 9890938, 10415122, 11114383 and 10 more]; STAT5A [PMID 7537213, 7720707, 8671609, 8977232, 9153303, 9389692 and 147 more].
- MAP2K3 controls phosphorylation of MAPK14 [PMID 7535770, 7592586, 7693711, 7839144, 7914033, 7997261 and 397 more].
- MAP2K6 controls phosphorylation of MAPK14 [PMID 7535770, 7592586, 7693711, 7839144, 7914033, 7997261 and 403 more].
- MAPK14 controls phosphorylation of ATF2 [PMID 7535770, 7737129, 7737130, 7824938, 7839144, 9763608 and 84 more]; STAT1 [PMID 7543024, 9153303, 10201984, 10542198, 10645003, 10748192 and 93 more]; STAT3 [PMID 7543024, 8782827, 9153303, 9305919, 10201984, 10521505 and 188 more]; STAT4 [PMID 9153303, 10903740, 10961885, 12213961, 19324872].
- SPHK2 controls phosphorylation of STAT4 [PMID 7638186, 7722452, 9890938, 11894097, 12023369, 12874225 and 1 more].
- TYK2 controls phosphorylation of LCK [PMID 7553885, 12036857]; STAT1 [PMID 7510216, 8197134, 9153303, 9454765, 9724754, 10201984 and 147 more]; STAT3 [PMID 7722452, 8782827, 9038232, 9153303, 10201984, 10433356 and 22 more]; STAT4 [PMID 7638186, 7722452, 9153303, 9890938, 10415122, 11114383 and 10 more]; STAT5A [PMID 9153303, 9454765, 12023369, 12039028, 14657353, 18653779].
- Each of IL12A, IL12RB2 controls transport of NFKB2, RELB [PMID 9768751]; STAT4 [PMID 7638186, 7722452, 9890938, 11894097, 12023369, 12874225 and 1 more].
- Each of IL12B, IL12RB1 controls transport of NFKB2, RELB [PMID 9768751]; STAT4 [PMID 7638186, 7722452, 9890938, 11114383, 11894097, 12023369 and 2 more].
- Each of IL18, IL18R1, IL18RAP, STAT4 controls transport of NFKB1, RELA [PMID 7543780, 9768751, 11120802].
- Each of IL1B, IL4, NOS2 controls transport of IL12A, IL12B [PMID 7528775, 7594594, 8943050, 9038232, 9454765, 10198225 and 1 more].
- Each of JAK2, TYK2 controls transport of NFKB2, RELB [PMID 9768751]; STAT4 [PMID 7638186, 7722452, 9153303, 9890938, 11114383, 11894097 and 3 more].
- SPHK2 controls transport of STAT4 [PMID 7638186, 7722452, 9890938, 11894097, 12023369, 12874225 and 1 more].
- Each of B2M, CD8A, CD8B, HLA-A controls expression of EOMES [PMID 17114419].
- Each of CD247, CD3D, CD3E, CD3G, TRAC, TRBC1 controls expression of EOMES [PMID 17114419]; FOS [PMID 16641133].
- Each of CD4, HLA-DRA, HLA-DRB1 controls expression of FOS [PMID 16641133].
- Each of IL12A, IL12RB2 controls expression of CCL3, CCL4, IL1R1 [PMID 10358173]; CCR5 [PMID 15728489]; EOMES [PMID 17114419]; FASLG [PMID 16380506]; FOS [PMID 16641133]; GADD45B, GADD45G [PMID 11175814]; GZMA, GZMB [PMID 8103068]; NOS2 [PMID 11207258]; TBX21 [PMID 16220539].
- Each of IL12B, IL12RB1, JAK2, TYK2 controls expression of CCL3, CCL4, IL1R1 [PMID 10358173]; CCR5 [PMID 15728489]; EOMES [PMID 17114419]; FASLG [PMID 16380506]; FOS [PMID 16641133]; GADD45B, GADD45G [PMID 11175814]; GZMA, GZMB [PMID 8103068]; NOS2 [PMID 11207258, 16670770]; TBX21 [PMID 16220539].
- Each of IL18, IL18R1, IL18RAP controls expression of CCR5 [PMID 15728489]; GADD45B, GADD45G [PMID 11175814]; NOS2 [PMID 11207258].
- MAPK14 controls expression of RAB7A [PMID 16763563].
- Found in complexes with one another: B2M, CD247, CD3D, CD3E, CD3G, CD8A, CD8B, HLA-A, TRAC, TRBC1 [PMID 12040176, 14681455, 15343367, 16418397, 17145893, 22081144 and 5 more].
- Found in complexes with one another: CD247, CD3D, CD3E, CD3G, CD4, HLA-DRA, HLA-DRB1, TRAC, TRBC1.
- Found in complexes with one another: IL12A, IL12B, IL12RB1, IL12RB2, JAK2, SOCS1, TYK2 [PMID 1554639, 1674604, 7527811, 7638186, 7722452, 8943050 and 18 more].
- Found in complexes with one another: IL12A, IL12B, IL12RB1, IL12RB2, JAK2, SPHK2, TYK2.
- Found in complexes with one another: IL2, IL2RA, IL2RB, IL2RG [PMID 2303462, 15561601, 16868550].
- Found in complexes with one another: IL18, IL18R1, IL18RAP [PMID 15561601].
- Found in complexes with one another: NFKB1, RELA [PMID 9556555, 9738011, 11973130, 12620219, 12972430, 14707079 and 3 more].
- Found in complexes with one another: NFKB2, RELB [PMID 14743216, 15782119].

Genes (59): ATF2, B2M, CCL3, CCL4, CCR5, CD247, CD3D, CD3E, CD3G, CD4, CD8A, CD8B, EOMES, FASLG, FOS, GADD45B, GADD45G, GZMA, GZMB, HLA-A, HLA-DRA, HLA-DRB1, HLX, IL12A, IL12B, IL12RB1, IL12RB2, IL18, IL18R1, IL18RAP, IL1B, IL1R1, IL2, IL2RA, IL2RB, IL2RG, IL4, JAK2, LCK, MAP2K3, MAP2K6, MAPK14, NFKB1, NFKB2, NOS2, RAB7A, RELA, RELB, SOCS1, SPHK2, STAT1, STAT3, STAT4, STAT5A, STAT6, TBX21, TRAC, TRBC1, TYK2
Small molecules (2): GTP; sphingosine 1-phosphate